A lipid-related gene of Drosophila melanogaster (LIPID MAPS Proteome Database).

Similarity: Contains patatin domain.
GO function: triglyceride lipase activity (ISS)
GO process: triglyceride catabolic process (ISS)
Domains: Acyl transferase/acyl hydrolase/lysophospholipase; Patatin/Phospholipase A2-related

Name of this entry: dob, doppelganger von brummer (Drosophila melanogaster).